# PSPH
Organism: Homo sapiens

Complexes listed under this subunit:
- PSPH x2 [PDB; PDB:6hyy, PDB:1l8o, PDB:1nnl, PDB:6hyj, PDB:6q6j, PDB:1l8l]